zolantidine
Gallus gallus, Comparative Toxicogenomics Database, MeSH C055302

Interactions in context:
- zolantidine inhibits the reaction [[Histamine binds to and results in increased activity of HRH2 protein] which results in increased abundance of Cyclic AMP] (PMID 12065605)
